Causal activity model. Organism: Homo sapiens.

1. neuropeptide activity, enabled by NMU [direct assay: PMID 15331768, PMID 35440625]
   input: NMUR2 [PMID 15331768]
   occurs in: extracellular region [PMID 12135370]
   part of: neuropeptide signaling pathway [PMID 15331768]
   directly positively regulates (+) step 2 (NMUR2 neuropeptide receptor activity) [direct assay: PMID 15331768]

2. neuropeptide receptor activity, enabled by NMUR2 [direct assay: PMID 15331768]
   input: GNAI1 [PMID 15331768, PMID 38710677]
   occurs in: plasma membrane [PMID 15331768]
   part of: adenylate cyclase-inhibiting G protein-coupled receptor signaling pathway (part of neuropeptide signaling pathway) [PMID 15331768]
   directly positively regulates (+) step 3 (GNAI1 G protein activity) [direct assay: PMID 15331768]

3. G protein activity, enabled by GNAI1 [direct assay: PMID 15331768]
   occurs in: cytoplasmic side of plasma membrane [PMID 12135370]
   part of: adenylate cyclase-inhibiting G protein-coupled receptor signaling pathway (part of neuropeptide signaling pathway) [PMID 15331768]
   directly negatively regulates (-) step 4 (ADCY6 adenylate cyclase activity) [direct assay: PMID 15331768]

4. adenylate cyclase activity, enabled by ADCY6 [direct assay: PMID 17916776, PMID 23842570]
   output: 3',5'-cyclic AMP [PMID 17916776]
   part of: adenylate cyclase-inhibiting G protein-coupled receptor signaling pathway [GO_REF:0000024]

Gene products: ADCY6, GNAI1, NMU, NMUR2

Model: NMUR2-mediated signaling via G-alpha-i (inhibiting adenylate cyclase) following NMU-25 (Human)